Organisms with evidence: Neisseria gonorrhoeae MS11, Campylobacter jejuni, Bacillus cereus ATCC 14579, Pseudomonas aeruginosa, Rhizobium etli
Source: MetaCyc
The source copy stores no step order; order and directions below are inferred from shared metabolites.

Reactions in order:
1. UDP-N-acetyl-α-D-glucosamine => UDP-2-acetamido-2,6-dideoxy-α-D-xylo-hex-4-ulose + H2O (EC 4.2.1.135)
   enzyme: UDP-N-acetylglucosamine C-6 dehydratase [Neisseria gonorrhoeae], encoded by pglD (A0A1D3EM50)
   enzyme: UDP-N-acetylglucosamine C-6 dehydratase [Campylobacter jejuni], encoded by pglF (Cj1120c); cofactors: NAD+
   enzyme: UDP-N-acetylglucosamine 4,6-dehydratase (configuration-retaining) [Bacillus cereus], encoded by BC_3750 (Q81A42); cofactors: NAD+
   enzyme: UDP-N-acetylglucosamine 4,6-dehydratase [Pseudomonas aeruginosa], encoded by wbpM (Q9KIC5); cofactors: NAD+; located in inner membrane (sensu Gram-negative Bacteria)
2. UDP-2-acetamido-2,6-dideoxy-α-D-xylo-hex-4-ulose + NAD(P)H + H+ => UDP-N-acetyl-α-D-quinovosamine + NAD(P)+ (EC 1.1.1.426)
   enzyme: UDP-N-acetyl-α-D-quinovosamine dehydrogenase [Pseudomonas aeruginosa], encoded by wbpV (CAZ10_03250)
   enzyme: UDP-N-acetyl-α-D-quinovosamine dehydrogenase [Rhizobium etli], encoded by wreQ (NXC12_CH02933)

Genes (6): pglD, pglF, BC_3750, wbpM, wbpV, wreQ

The pathway described above is: UDP-N-acetyl-α-D-quinovosamine biosynthesis

Identifier: PWY-7334
Synonyms: UDP-N-acetyl-α-D-quinovosamine biosynthesis; UDP-6-deoxy-N- acetylglucosamine biosynthesis
Pathway class: UDP-sugar Biosynthesis
Part of: superpathway of UDP-N-acetylglucosamine-derived O-antigen building blocks biosynthesis
Expected taxonomic range: Bacteria
